RMND5B: pathway-derived functional interactions
Reactome functional interaction network. Organism: Homo sapiens.

RMND5B acts on [catalysis] LDHA, PKM, RPS27A, UBA52, UBB, UBC.
RMND5B is functionally linked, without direction, to [same complex] ARMC8, GID4, GID8, MAEA, MKLN1, RANBP9, WDR26.